A lipid-related gene of Drosophila melanogaster (LIPID MAPS Proteome Database).

Similarity: Belongs to the nuclear hormone receptor family.
Similarity: Contains nuclear receptor DNA-binding domain.
GO function: ligand-activated sequence-specific DNA binding RNA polymerase II transcription factor activity (NAS); RNA polymerase II core promoter proximal region sequence-specific DNA binding transcription factor activity involved in negative regulation of transcription (IDA); sequence-specific DNA binding (IEA); sequence-specific DNA binding transcription factor activity (TAS); steroid hormone receptor activity (NAS); zinc ion binding (IEA)
GO process: copulation (NAS); courtship behavior (NAS); intracellular receptor signaling pathway (NAS); male courtship behavior (TAS); mating behavior (NAS); mating behavior, sex discrimination (TAS); negative regulation of transcription from RNA polymerase II promoter (IDA); oviposition (NAS); regulation of female receptivity (NAS); regulation of hemocyte proliferation (IMP); sex determination (TAS); somatic sex determination (NAS)
GO component: nucleus (IEA)
Domains: Nuclear hormone receptor, ligand-binding; Nuclear hormone receptor, ligand-binding, core; Steroid hormone receptor; Transcription factor COUP; Zinc finger, NHR/GATA-type; Zinc finger, nuclear hormone receptor-type

Together, these records describe dsf, dissatisfaction (Drosophila melanogaster).